CD14: innate immunity interactions
Curated in InnateDB. Organism: Homo sapiens.

CD14 interacts with CD36 (physical association). fluorescent resonance energy transfer, monocyte, PMID 11745332
CD14 interacts with CD47 (physical association). fluorescent resonance energy transfer, monocyte, PMID 11745332
CD14 interacts with CD55 (physical association). fluorescent resonance energy transfer, monocyte, PMID 11745332
CD14 interacts with CD81 (physical association). fluorescent resonance energy transfer, monocyte, PMID 11745332
CD14 interacts with CREB1 (transcriptional regulation; CD14 dna). electrophoretic mobility supershift assay, monocyte, peripheral blood, PMID 17327484
CD14 interacts with FCGR1A (physical association). fluorescent resonance energy transfer, monocyte, PMID 11745332
CD14 interacts with FCGR2A (physical association). fluorescent resonance energy transfer, monocyte, PMID 11745332
CD14 interacts with FCGR3A (physical association). fluorescent resonance energy transfer, monocyte, PMID 11745332
CD14 interacts with ITGAM (physical association). fluorescent resonance energy transfer, monocyte, PMID 11745332
CD14 interacts with MZF1 (transcriptional regulation; CD14 dna). electrophoretic mobility supershift assay, monocyte, peripheral blood, PMID 18495781
CD14 interacts with TLR4 (physical association). fluorescent resonance energy transfer, monocyte, PMID 11745332
CD14 interacts with TLR9 (physical association; CD14 dna). anti tag coimmunoprecipitation, epithelial cell, embryonic kidney cell line, PMID 21078886
CD14 interacts with VDR (physical association; CD14 dna). chromatin immunoprecipitation assay, monocyte, peripheral blood, PMID 24185200
CD14 physically interacts with TLR4 (physical interaction). coimmunoprecipitation, kidney cell line, PMID 12196527
CD33 interacts with CD14 (physical association). anti bait coimmunoprecipitation, dendritic cell, peripheral blood mononuclear cell, PMID 25059667
Complex of 3 interactors (physical association). anti bait coimmunoprecipitation, monocyte, peripheral blood, PMID 26055819
LBP interacts with CD14 (physical association). biochemical, PMID 2402637; surface plasmon resonance, PMID 12417309
LTF interacts with CD14 (physical association). biosensor, PMID 11083760; affinity chromatography technology, PMID 11083760
LYN interacts with CD14 (physical association). anti bait coimmunoprecipitation, monocyte, peripheral blood, PMID 26055819
TLR2 interacts with CD14 (physical association). affinity chromatography technology, PMID 10395652; anti tag coimmunoprecipitation, epithelial cell, embryonic kidney cell line, PMID 10395652
TLR2 physically interacts with CD14 (physical interaction). solid phase assay, PMID 11986301; fluorescent resonance energy transfer, PMID 18765807
TLR3 interacts with CD14 (physical association; CD14 dna). anti tag coimmunoprecipitation, epithelial cell, embryonic kidney cell line, PMID 21078886
TLR7 interacts with CD14 (physical association; CD14 dna). anti tag coimmunoprecipitation, epithelial cell, embryonic kidney cell line, PMID 21078886
TLR8 interacts with CD14 (physical association; CD14 dna). anti tag coimmunoprecipitation, epithelial cell, embryonic kidney cell line, PMID 21078886